# PRCC-TFE3 fusion to transcriptional activation
KEGG network element N00127, Homo sapiens
Type: Variant

## Definition
PRCC-TFE3 => CDKN1A

## Steps
(1) PRCC-TFE3 (TFE3*) induces expression of CDKN1A.

## Variants
7030v1 (PRCC-TFE3)  PRCC-TFE3 fusion

## Genes
TFE3; transcription factor binding to IGHM enhancer 3 (GeneID 7030)
CDKN1A; cyclin dependent kinase inhibitor 1A (GeneID 1026)

## Network maps
Renal cell carcinoma (nt06264)
Transcription (cancer) (nt06240)

## Diseases
Renal cell carcinoma (H00021)

## References
Medendorp K et al. The renal cell carcinoma-associated oncogenic fusion protein PRCCTFE3 provokes p21 WAF1/CIP1-mediated cell cycle delay. Exp Cell Res 315:2399-409 (2009) doi:10.1016/j.yexcr.2009.04.022
Muller-Hocker J et al. Overexpression of cyclin D1, D3, and p21 in an infantile renal carcinoma with Xp11.2 TFE3-gene fusion. Pathol Res Pract 204:589-97 (2008) doi:10.1016/j.prp.2008.01.010
